PIK3CA (phosphatidylinositol-4,5-bisphosphate 3-kinase catalytic subunit alpha)
Homo sapiens, PhosphoSitePlus regulatory sites

Protein type: Carbohydrate Metabolism - inositol phosphate; EC 2.7.1.153; EC 2.7.11.1; KINASE; Kinase, lipid; Motility/polarity/chemotaxis; Oncoprotein; Protein kinase, Ser/Thr (non-receptor)
UniProt: P42336

Modified sites with a known effect (3):
- Y317 phosphorylation: RISTATPyMNGETST | function: phosphorylation | process: carcinogenesis, induced; cell motility, induced; cell growth, induced | PMID 37689735
- Y508 phosphorylation: SREAGFSySHAGLSN | function: phosphorylation | process: carcinogenesis, induced; cell motility, induced; cell growth, induced; signaling pathway regulation | note: induces AKT phosphorylation and signaling | PMID 37689735
- T1061 phosphorylation: KMDWIFHtIKQHALN | function: enzymatic activity, inhibited; protein conformation; phosphorylation | note: inhibits AKT phosphorylation | PMID 38060450
